malate synthase (EC 2.3.3.9): catalytic mechanism

The discovery of malate synthase proved to be the missing link in closing the tricarboxylic acid cycle, also known as the glyoxylate cycle. Together with isocitrate lyase, malate synthase allows the utilisation of two carbon compounds that would otherwise be wasted. Firstly isocitrate lyase catalyses the cleavage of isocitrate to succinate and glyoxylate (the citric acid cycle would otherwise convert isocitrate to succinate and two molecules of carbon dioxide). Malate synthase then catalyses the Claisen condensation of glyoxylate with an acetyl group from acetyl-CoA to form a malyl-CoA intermediate. This is subsequently hydrolysed, producing malate to replenish the pool of citric-acid-cycle intermediates.
Reference protein: Malate synthase G, glcB (P37330) of Escherichia coli (strain K12)
Reaction: acetyl-CoA(4-) (CHEBI:57288) + water (CHEBI:15377) + glyoxylate (CHEBI:36655) => coenzyme A(4-) (CHEBI:57287) + hydron (CHEBI:15378) + (S)-malate(2-) (CHEBI:15589)

Catalytic residues:
- Asp455 (Asp455 in PDB 1d8c chain A, CATH 3.20.20.360): metal ligand
- Arg339 (Arg339 in PDB 1n8i chain A, CATH 3.20.20.360): electrostatic stabiliser, proton acceptor, proton donor
- Glu427 (Glu427 in PDB 1d8c chain A, CATH 3.20.20.360): metal ligand
- Asp270 (Asp270 in PDB 1d8c chain A, CATH 3.20.20.360): electrostatic stabiliser, hydrogen bond acceptor
- Glu272 (Glu272 in PDB 1d8c chain A, CATH 3.20.20.360): electrostatic stabiliser, hydrogen bond acceptor
- Arg338 (Arg338 in PDB 1d8c chain A, CATH 3.20.20.360): electrostatic stabiliser, hydrogen bond donor
- Asp631 (Asp631 in PDB 1d8c chain A, CATH 1.20.1220.12): electrostatic stabiliser, hydrogen bond acceptor, hydrogen bond donor, proton acceptor, proton donor
- Asp462 (Asp462 in PDB 1n8i chain A, CATH 3.20.20.360): metal ligand
- Asp633 (Asp633 in PDB 1n8i chain A, CATH 1.20.1220.12): proton acceptor, proton donor
- Glu434 (Glu434 in PDB 1n8i chain A, CATH 3.20.20.360): metal ligand

Mechanism proposal 1 (rating 3 of 3): The mechanism starts with the Mg(II) ion octahedrally coordinated by the carboxylate side chains of conserved residues Glu434 and Asp462, and four water molecules as seen in the crystal structure 1N8I. Glyoxylate binds first displacing two of the metal-coordinated water molecules. After the binding of AcCoA, the conserved Asp633 is the catalytic base exhibiting the pKa value of 4.6 – 5.3, which abstracts a proton from AcCoA. This step is partially rate-limiting. In support of this, the analogous E. coli residue, Asp631, was mutated to Asn and exhibited no activity. The resulting nucleophile attacks glyoxylate to form the malyl-CoA intermediate, which we draw as the alkoxide. The formation of the malyl-CoA intermediate is the first irreversible step. The alkoxide serves to remove the proton from an adjacent metal-bound water, creating the hydroxide anion that attacks the carbonyl of the thioester intermediate. The tetrahedral intermediate now decomposes with the generation of the two products. Here Arg339 acts as a catalytic acid to protonate the leaving group, the thiolate of CoA. In the Mtb MS-CoA-malate structure, one of the ureido nitrogens is 3.6 Å from the thiol of CoASH. The analogous E. coli residue, Arg338 was mutated to Lys and exhibited only 6.6% of WT activity. The ordered release of CoA followed by L-malate completes the catalytic cycle.
Step 1. Asp633 deprotonates the methyl group of CoA substrate, which initiates a nucleophilic attach on the pyruvate substrate.
Step 2. Mg(II) bound water is deprotonated by the oxyanion, initiating a nucleophilic attack on the carbonyl group of CoA.
Step 3. The oxyanion collapses with the leaving CoA group being protonated from Arg339
Step 4. Arg339 abstracts a proton from Asp633 in an inferred return step.
Chemical components: bimolecular nucleophilic addition, inferred reaction step, native state of enzyme regenerated, bimolecular elimination, proton transfer
References: Kinetic and Chemical Mechanism of Malate Synthase fromMycobacterium tuberculosis (PMID:21728344)

Mechanism proposal 2 (rating 3 of 3): The electrophilic substrate is polarised for nucleophilic attack by hydrogen bonds and nearby positive charges, for example the Mg(II) ion coordinated by Glu427 and Asp455. Asp631 and Arg338 carry out the actual catalytic steps: Firstly Asp631 acts as a catalytic base to deprotonate the terminal acetyl group of acetyl CoA forming the enolate intermediate. The negative charge formed on the enolate oxygen is stabilised by the adjacent positive Arg338. The positively charged side chain is itself stabilised by interactions with the nearby residues Asp270 and Glu272. This high energy intermediate then mediates a nucleophilic attack on the 2-carbon of glyoxylate. The resulting oxyanion is stabilised by the positively charged Mg(II) and Arg338 until product release when protons would become available from the solution or presumably activated water molecule which hydrolyses the thioester.
Step 1. Asp631 deprotonates the methyl group of acetyl-CoA, which causes a rearrangement of the double bonds and the formation of an oxyanion.
Step 2. The CoA intermediate rotates in the active site. The oxyanion collapses, initiating a nucleophilic attack on the carbonyl carbon of the oxo-acetic acid substrate in an addition reaction.
Step 3. The oxyanion deprotonates water, which initiates a nucleophilic attack on the carbonyl carbon adjacent to the sulfur of CoA in a substitution reaction, eliminating CoA with concomitant deprotonation of Asp631.
Chemical components: bimolecular nucleophilic addition, intermediate terminated, overall product formed, bimolecular nucleophilic substitution, native state of enzyme regenerated, hydrolysis, aldol addition, assisted keto-enol tautomerisation, intermediate collapse, overall reactant used, intermediate formation, proton transfer
References: Crystal Structure ofEscherichia coliMalate Synthase G Complexed with Magnesium and Glyoxylate at 2.0 Å Resolution: Mechanistic Implications†,‡,§ (PMID:10715138); Biochemical and Structural Studies of Malate Synthase fromMycobacterium tuberculosis (PMID:12393860); Crystal structures of a halophilic archaeal malate synthase from Haloferax volcanii and comparisons with isoforms A and G (PMID:21569248); Atomic resolution structures ofEscherichia coliandBacillus anthracismalate synthase A: Comparison with isoform G and implications for structure-based drug discovery (PMID:18714089); The product complex ofM. tuberculosismalate synthase revisited (PMID:16877713); Mycobacterium tuberculosisMalate Synthase Structures with Fragments Reveal a Portal for Substrate/Product Exchange (PMID:27738104)
